A model by which a 12-HHT-linked cascade inhibits IL-6 synthesis upon UVB irradiation
12(S)-Hydroxyheptadeca-5Z,8E,10E-trienoic acid suppresses UV-induced IL-6 synthesis in keratinocytes, exerting an anti-inflammatory activity. Jin-Wook Lee, et al. Exp Mol Med. 2012 Jun 30;44(6):378-386. PMC3389076, F5

A model by which a 12-HHT-linked cascade inhibits IL-6 synthesis upon UVB irradiation. 12-HHT inhibits the p38 MAPK/NF-κB pathway by up-regulating MKP-1, leading to the reduction of IL-6 synthesis in UVB-irradiated HaCaT cells.

Text mining of the figure suggests these Homo sapiens genes: MAPK11, LTB4R2, IL6, MAPK13, NFKB1, MAPK14, DUSP1, MAPK12
